Relations of Homo sapiens ARHGEF4 in PhosphoSitePlus, through Pathway Commons

ARHGEF4 has its phosphorylation controlled by SRC [PMID 18653540].
ARHGEF4 has its state changed by SRC [PMID 1652056, 7982920, 8052307, 9029085, 9307042, 9593664 and 25 more].